Regulon: OhrR regulon
Organism: Bacillus cereus ATCC 14579
Source: RegPrecise 3
Regulator type: Transcription factor
Regulation mode: repressor
Size: 2 genes in 1 operons
Method: comparative genomics reconstruction; positions are relative to the first gene's start codon
Biological process: Peroxide stress response
Effector: tert-Butyl hydroperoxide; Diamide; Cumene hydroperoxide; Hydrogen peroxide
Regulator family: MarR
Regulator locus tag: BC4474
Regulog: OhrR - Bacillales

Regulated operons:
Operon ohrR-ohrA
  Site: TAAATTGTGCACAACTTA at -36 (score 6.1)
  ohrR (BC4474): Transcriptional regulator of organic hydroperoxide resistance, MarR family
  ohrA (BC4475): Organic hydroperoxide resistance protein
